Mycoplasma pneumoniae lipids license TLR‐4 for activation of NLRP3 inflammasome and autophagy to evoke a proinflammatory response
Mycoplasma pneumoniae lipids license TLR‐4 for activation of NLRP3 inflammasome and autophagy to evoke a proinflammatory response. H. Luo, et al. Clin Exp Immunol. 2021 Jan;203(1):66-79. PMC7744503, F7

Schematic diagram illustrating the proposed signalling pathway involved in M. pneumoniae lipid‐induced cytokine secretion in mouse macrophages. M. pneumoniae lipids activate the Toll‐like receptor (TLR)‐4 signal to induce nuclear factor kappa B (NF‐κB) activation, NLR family pyrin domain containing 3 inflammasome (NLRP3) inflammasome assembly and autophagosome formation. The autophagy‐mediated inflammatory responses relied on the activation of NF‐κB and, in turn, the activation of NF‐κB enhances the formation of autophagosome induced by lipids. The positive feedback loop between NF‐κB signalling and autophagy induction ultimately induces tumour necrosis factor (TNF)‐α and interleukin (IL‐1β) production in mouse macrophages.

Automatic matches of the figure's words to Homo sapiens gene names (unchecked): TLR4, NLRP3, IL1B
